Reaction: D-Ala-D-Ala dipeptidase
KEGG reaction R07651

Equation:
D-Alanyl-D-alanine + H2O <=> 2 D-Alanine

Compounds:
  H2O (C00001, H2O)
  D-Alanine (C00133, C3H7NO2)
  D-Alanyl-D-alanine (C00993, C6H12N2O3)

Substrate-product pairs:
  D-Alanine / D-Alanyl-D-alanine (RC00064)
  D-Alanine / D-Alanyl-D-alanine (RC00141)

Enzymes:
  D-Ala-D-Ala dipeptidase (EC 3.4.13.22)

Cross-references:
  RHEA: 20664
